Organism: Homo sapiens

Receptors in cell-cell communication lists:
1. AR (Androgen receptor): listed by MetaLinksDB; metabolite binding; score 958; metabolite inhibition; metabolite activation
2. GPER1 (G protein-coupled estrogen receptor 1): listed by MetaLinksDB; metabolite binding; score 975
3. NR3C1 (Glucocorticoid receptor): listed by MetaLinksDB; metabolite binding; score 915; metabolite activation
4. NR3C2 (Mineralocorticoid receptor): listed by MetaLinksDB; metabolite binding; score 837; metabolite activation

Ligand: Fludrocortisone